putrescine biosynthesis III

Organisms with evidence: Arabidopsis thaliana col, Escherichia coli K-12 substr. MG1655, Homo sapiens, Nicotiana tabacum, Pseudomonas aeruginosa, Saccharomyces cerevisiae
Source: MetaCyc

Identifier: PWY-46
Synonyms: ODC pathway
Pathway class: Putrescine Biosynthesis
Part of: superpathway of polyamine biosynthesis II; superpathway of polyamine biosynthesis I; superpathway of putrescine biosynthesis; superpathway of hyoscyamine (atropine) and scopolamine biosynthesis
Linked pathways: putrescine -> spermidine biosynthesis I
Expected taxonomic range: Bacteria; Eukaryota
References: PMID 4873311, 7929015, 1409623, 11537482, 11535806, 4370496, 2185470, 6800359, 1939141, 11804860, 4908781, 7492339, 6421528, 3157043, 14738999

Summary:
General Backround

The polyamines (the most common of which are putrescine, spermidine, and spermine) are a group of positively charged organic polycations that are involved in many biological processes, including binding to nucleic acids, stabilizing membranes, and stimulating several enzymes [PMID 3157043, 4873311, 1409623, 2185470]. While it is clear that polyamines are essential for normal cell growth, we still do not fully understand their specific molecular functions in vivo [PMID 3157043]. putrescine and spermidine are found in all life forms, and spermine is found mostly in eukaryotes.

putrescine can be formed either directly from L-ornithine by ornithine decarboxylase (ODC) (see putrescine biosynthesis III) or indirectly from L-arginine by arginine decarboxylase (ADC) (see putrescine biosynthesis I and putrescine biosynthesis II). While the ODC pathway was considered the only mammalian pathway for polyamine biosynthesis, recently the presence of the ADC pathway in mammals has been demonstrated [PMID 11804860, 14738999]. In higher plants the presence of both pathways has been known for some time [PMID 11537482]. In bacteria, both pathways are common, and are often found side by side in the same organism [PMID 3157043].

About This Pathway

In the ODC pathway putrescine is generated in a single reaction from L-ornithine by the enzyme ornithine decarboxylase. L-ornithine can be decarboxylated into putrescine for two purposes - either anabolically, for the generation of putrescine as a polyamine on its own, or as a precursor of spermidine, or catabolically, as a carbon and nitrogen source. Catabolic L-ornithine degradation is illustrated in the pathway superpathway of ornithine degradation.

Enteric bacteria possess two forms of ornithine decarboxylase, a biosynthetic (or constitutive) form (for example, ornithine decarboxylase, biosynthetic), apparently present in all strains of Escherichia coli, and a biodegradative (or inducible) form (for example, ornithine decarboxylase, degradative), which is present in only some strains of Escherichia coli [PMID 3157043, 1939141]. Other organisms, such as Pseudomonas aeruginosa appear to have only a single ornithine decarboxylase, which is regulated in a complex manner to ensure proper expression for both polyamine biosynthesis and catabolism.

Biosynthetic ornithine decarboxylase is inhibited by both putrescine and spermidine, and is activated by GTP and other nucleotides [PMID 4370496]. A synthetic compound, difluoromethylornithine, is a very potent mechanism-based (suicide) irreversible inhibitor of most ornithine decarboxylases, which has attracted much attention [PMID 6421528]. Interestingly, the Escherichia coli K-12 enzyme is completely immune to this inhibitor [PMID 6800359].

The formation of putrescine by the catalytic action of ornithine decarboxylase in Saccharomyces cerevisiae has been determined utilizing null mutants of the encoding gene (Δspe1) which are unable to grow but can be rescued by addition of polyamines to the growth medium [PMID 7929015, 7492339]. The regulation of the ornithine decarboxylase activity in yeast has been proposed to occur via an antizyme-like mechanism which controls the degradation of the enzyme [PMID 11535806].

Reaction steps:
1. H2O + L-arginine <=> urea + L-ornithine (EC 3.5.3.1; ARGINASE-RXN)
   enzyme: arginase [Solanum lycopersicum], encoded by ARG2 (Q5UNS1), ARG1 (Q5UNS2)
   enzyme: arginase, gene not recorded; cofactors: Mn2+; inhibited by L-ornithine (competitive)
   enzyme: arginase [Saccharomyces cerevisiae], encoded by CAR1 (YPL111W); cofactors: Zn2+, Mn2+
   enzyme: arginase [Homo sapiens], encoded by ARG2 (P78540); cofactors: Mn2+; inhibited by L-citrulline (noncompetitive), L-norvaline (noncompetitive), L-valine (noncompetitive), L-isoleucine (noncompetitive), L-proline (noncompetitive), L-leucine (competitive), boric acid (noncompetitive); located in mitochondrion
   enzyme: arginase [Agrobacterium tumefaciens], encoded by arcA (Atu6018); activated by Mn2+ (allosteric), L-arginine; inhibited by L-ornithine (competitive), agmatine, putrescine
   enzyme: arginase [Homo sapiens], encoded by ARG1 (P05089); activated by L-ornithine (allosteric), Mn2+ (allosteric); inhibited by L-lysine (competitive), D-octopine (noncompetitive), L-canavanine (noncompetitive), L-arginino-succinate (noncompetitive), L-homoarginine (competitive); located in cytoplasm
   enzyme: arginase [Arabidopsis thaliana], encoded by arginase (At4g08900)
   enzyme: arginase [Bacillus subtilis], encoded by rocF
2. L-ornithine + H+ => putrescine + CO2 (EC 4.1.1.17; ORNDECARBOX-RXN)
   enzyme: ornithine decarboxylase [Homo sapiens], encoded by ODC1 (P11926); cofactors: pyridoxal 5'-phosphate
   enzyme: ornithine decarboxylase [Datura stramonium], encoded by ODC (P50134)
   enzyme: ornithine decarboxylase [Saccharomyces cerevisiae], encoded by SPE1 (YKL184W)
   enzyme: ornithine decarboxylase [Escherichia coli], encoded by speF (b0693); cofactors: pyridoxal 5'-phosphate; activated by ppGpp, GDP, pppGpp, GTP; located in cytosol
   enzyme: ornithine decarboxylase [Capsicum annuum], encoded by ODC (Q8S3N2)
   enzyme: ornithine decarboxylase [Solanum lycopersicum], encoded by odc (O22616)
   enzyme: ornithine decarboxylase, gene not recorded (protein ornithine decarboxylase subunit); inhibited by difluoromethylornithine (irreversible)
   enzyme: ornithine decarboxylase [Escherichia coli], encoded by speC (b2965); cofactors: pyridoxal 5'-phosphate; activated by GTP; inhibited by L-threonine 3-O-phosphate (noncompetitive), ppGpp, antizyme (noncompetitive), monofluoromethylputrescine, monofluoromethylornithine, putrescine (competitive), O-phospho-L-serine (noncompetitive), spermidine (competitive), O-phospho-L-tyrosine (noncompetitive); located in cytosol
   enzyme: ornithine decarboxylase [Pseudomonas aeruginosa], encoded by speC

Genes (12): ARG2, CAR1, arcA, ARG1, arginase, rocF, ODC1, ODC, SPE1, speF, odc, speC
